Text mining of the figure suggests these Homo sapiens genes: BMP2, SMAD1, SMAD5, SMAD4

Caption: Graphical summary of perceived crosstalk of BMP2-mediated signaling and the NO pathway. Figure image composed from graphics taken from Servier Medical Art.
Paper: Is NO the Answer? The Nitric Oxide Pathway Can Support Bone Morphogenetic Protein 2 Mediated Signaling. Christopher Differ, et al. Cells. 2019 Oct;8(10):1273. PMC6830101, F12
Pathway figure: Graphical summary of perceived crosstalk of BMP2-mediated signaling and the NO pathway
